DDR components regulate IFNs signaling pathways
When DNA-damage responses meet innate and adaptive immunity. Jie Tong, et al. Cell Mol Life Sci. 2024 Dec;81(1). PMC11023972, F2

DDR components regulate IFNs signaling pathways. The cellular innate immune response frequently intimately communicates with DDR components via DNA sensors-dependent IFNs signaling pathways. In the IFNs pathways, many DDR components regulate the initial sensing process by interacting with cGAS. cGAS is the universal dsDNA sensor that catalyzes the formation of cGAMP and comprises a heterocomplex with cGAMP to signal the cytosolic adaptor STING activation, which subsequently initiates IFN-1 production, inflammation response, or programmed cell death pathways. Several DDR components also participate in the STING and its downstream signaling pathways. Except for cGAS, other cytosolic DNA sensors like the DDX family, DAI, or IFI16 have also been found to associate with DDR components. Moreover, considering the nuclear location of cGAS, certain DDR components may interact with cGAS inside the cell nucleus, which indicates a potential role of cGAS in regulating the DNA-damage repairing process

Automatic matches of the figure's words to Homo sapiens gene names (unchecked): ATR, ATM, BRCA1, BRCA2, BRD4, BLM, POLQ, CGAS, FANCD2, TREX1, RAD51, TBK1, IRF3, IFI16, MUS81
